[14C]histidine
Type: synthetic organic

Targets:
1. Peptide transporter 3 [SLC15A3] (non-selective; human; PMID 11336635)
2. Peptide transporter 4 [SLC15A4] (binding, non-selective; human; PMID 9092568, 27845049, 29305823)
3. Sodium-coupled neutral amino acid transporter 5 [SLC38A5] (non-selective; human)